CCDC62 (coiled-coil domain containing 62)
Homo sapiens, CollecTRI2

Regulator class: transcription cofactor
Content: signed links from curated resources and from text mining of abstracts (ExTRI2); counts in brackets are statements of an increase or a decrease

Activated targets (5):
- CXCL12 (C-X-C motif chemokine ligand 12): ExTRI2, GOA (2 up, 0 down); PMID 18563714
- ESR1 (estrogen receptor 1): ExTRI2 (3 up, 0 down); PMID 18563714
- PTK2B (protein tyrosine kinase 2 beta): ExTRI2; PMID 27504496
- ESR2 (estrogen receptor 2): ExTRI2; PMID 19126643
- CCND1 (cyclin D1): ExTRI2; PMID 19126643
